Type 2A phosphatase-associated protein 42 (TAP24, UniProt Q04372)

Organism: Saccharomyces cerevisiae S288C

Function:
Involved in negative regulation of the TOR signaling pathway in response to type of available nitrogen source. Inhibitor of PP2A phosphatase SIT4, which results in inhibition of nuclear export of MSN2, due to lack of dephosphorylation by SIT4. Also required for rapamycin induced activation of expression of many nitrogen discrimination pathway (NDP) genes. In complex with PPH21, required for organization of the actin cytoskeletom during the cell cycle via a Rho GTPase-dependent mechanism.

Reactions it takes part in:
TAP42 and phosphatase SIT4  => Type 2A phosphatase-associated protein 42 + Serine/threonine-protein phosphatase PP1-1

Regulation:
Serine/threonine-protein kinase TOR activates (+) Type 2A phosphatase-associated protein 42
Type 2A phosphatase-associated protein 42 inhibits (-) Serine/threonine-protein phosphatase PP1-1